Organism: Homo sapiens
Source: DIANA-TarBase

Experimentally supported targets (30):
- ANAPC16 (anaphase promoting complex subunit 16)
- ANKHD1-EIF4EBP3 (ANKHD1-EIF4EBP3 readthrough)
- API5 (apoptosis inhibitor 5)
- BCAP29 (B cell receptor associated protein 29)
- BCL9L (BCL9 like)
- DDX5 (DEAD-box helicase 5)
- ESRP2 (epithelial splicing regulatory protein 2)
- FAM234B (family with sequence similarity 234 member B)
- GRIP1 (glutamate receptor interacting protein 1)
- LIF (LIF interleukin 6 family cytokine)
- LPP (LIM domain containing preferred translocation partner in lipoma)
- LYRM9 (LYR motif containing 9)
- MTURN (maturin, neural progenitor differentiation regulator homolog)
- NEO1 (neogenin 1)
- NFYC (nuclear transcription factor Y subunit gamma)
- NIN (ninein)
- ONECUT2 (one cut homeobox 2)
- PITPNB (phosphatidylinositol transfer protein beta)
- PRKAG2 (protein kinase AMP-activated non-catalytic subunit gamma 2)
- RAB3GAP2 (RAB3 GTPase activating non-catalytic protein subunit 2)
- SUN1 (Sad1 and UNC84 domain containing 1)
- THADA (THADA armadillo repeat containing)
- TRAM1 (translocation associated membrane protein 1)
- UBR4 (ubiquitin protein ligase E3 component n-recognin 4)
- YME1L1 (YME1 like 1 ATPase)
- ZNF10 (zinc finger protein 10)
- ZNF146 (zinc finger protein 146)
- ZNF264 (zinc finger protein 264)
- ZNF586 (zinc finger protein 586)
- ZNF718 (zinc finger protein 718)

microRNA: hsa-miR-541-5p
